Relations of Homo sapiens NCF1 in Comparative Toxicogenomics Database, through Pathway Commons
Gene-to-gene relations here were derived automatically, often by joining two papers through a shared chemical. They need not mean that one gene acts on the other.

NCF1 catalyses a step that precedes the step catalysed by IL1B [PMID 21742780].
NCF1 changes the state of ATP5PF [PMID 15949477, 21742780]; BCL2 [PMID 17136320, 21742780]; BID [PMID 19464277, 21742780, 23660334]; CASP3 [PMID 19464277, 21742780, 23660334, 26884717]; IL2 [PMID 21742780, 22429591]; MAPK1 [PMID 16571865]; MAPK3 [PMID 16571865]; MMP2 [PMID 11929863, 17561096, 21742780]; PARP1 [PMID 21742780, 24100277]; PRNP [PMID 19697239, 21742780]; PTK2 [PMID 16124896, 17888894, 19464277, 21742780, 22440610, 22710416 and 2 more]; TP53 [PMID 17136320, 21742780, 22886373].
NCF1 controls consumption of ethanol [PMID 21742780].
NCF1 controls expression of PTGS2 [PMID 24967690].
NCF1 controls production of reactive oxygen species [PMID 21742780].
NCF1 has its expression controlled by AHR [PMID 31251971]; S100B.
NCF1 has its state changed by ALAD [PMID 19608869, 25963508]; COL1A1; CXCL8 [PMID 19559082, 28238931]; HFE [PMID 19608869, 25963508]; HSPA1A [PMID 19559082, 31730894]; PRKCZ [PMID 8089108, 8626435, 10559253, 11145703, 11917128, 12056906 and 28 more]; TNF; VDR [PMID 19608869, 25963508].
NCF1 is affected by (+)-catechin [PMID 17103373, 19450372, 22295890, 35883890]; (1->3)-beta-D-glucan [PMID 12101222]; 1,1,1-Trichloro-2-(o-chlorophenyl)-2-(p-chlorophenyl)ethane [PMID 35122929]; 1,1-bis(2-aminoethyl)-2-hydroxy-3-oxotriazane [PMID 17568572]; 17beta-estradiol [PMID 20823114]; 2,2',4,4',5,5'-hexachlorobiphenyl [PMID 19632255, 20299304, 30821169]; 2,3',4,4',5-Pentachlorobiphenyl [PMID 20299304, 30821169, 31251971]; 2,3,7,8-tetrachlorodibenzodioxine [PMID 18495758, 19559082]; 2-(2-amino-3-methoxyphenyl)chromen-4-one [PMID 20615082]; 3,3',4,4',5-pentachlorobiphenyl [PMID 20299304, 23146750, 30821169]; 3-methylcholanthrene [PMID 19559082]; Adiponectin [PMID 20832062]; Arsenic [PMID 18414638]; Arsenic Trioxide [PMID 15070760, 15761015, 18424721, 20615082, 27638049]; CH-223191 [PMID 34171359]; DDE [PMID 25386960, 28273962]; Docetaxel [PMID 25634538]; Glucose [PMID 17916771, 18088078, 19878672, 22245600, 22284404, 26054749]; Goe 6976 [PMID 19281832]; Honokiol [PMID 25980585]; ML-7 [PMID 7575484]; N(alpha)-methyl-L-tryptophan [PMID 31054353]; N,N-dimethylformamide [PMID 18063697]; N-acetyl-L-cysteine [PMID 28273962]; N-formyl-L-methionyl-L-leucyl-L-phenylalanine [PMID 25980585].
NCF1 is affected by N-methyl-D-aspartic acid [PMID 26065936]; Nicotine [PMID 34171359]; PP2 [PMID 25980585]; Resveratrol [PMID 21289251, 24145091, 26482867]; Rosiglitazone [PMID 17916771]; SB 203580 [PMID 18424721]; Y-27632 [PMID 18424721]; acrolein [PMID 11246141]; actinomycin D [PMID 19559082]; aldrin [PMID 28273962]; all-trans-retinoic acid [PMID 15498508, 17218384, 20615082, 33167477]; alpha-hexachlorocyclohexane [PMID 28273962]; alpha-naphthoflavone [PMID 19559082]; apocynin [PMID 18424721, 19281832, 19878672, 20299304, 24967690, 26065936]; arachidonic acid [PMID 12101222, 20832062]; aristolochic acid A [PMID 33212167]; arsenic trichloride [PMID 21854796]; benzo[a]pyrene [PMID 19559082, 20064835, 21134426, 30157460]; berberine [PMID 36070022]; beta-naphthoflavone [PMID 32858204]; bezafibrate [PMID 11172467]; bisphenol A [PMID 14555285, 26364221, 32156529]; bucladesine [PMID 20823114]; cadmium atom [PMID 26514923]; cadmium dichloride [PMID 19429262, 21195169].
NCF1 is affected by cerium trichloride [PMID 28954213]; chromium(6+) [PMID 21742780, 27323401, 27344173]; cinnamaldehyde [PMID 19000754]; cisplatin [PMID 27594783]; cyanocob(III)alamin [PMID 37263574]; dexamethasone [PMID 9794432]; dibenziodolium [PMID 19281832]; diminazene diaceturate [PMID 29977014]; dioxygen [PMID 35883890]; endosulfan [PMID 28273962, 29391264, 30090376]; ethanol [PMID 19332462, 21704112, 22497828, 26079697]; folic acid [PMID 16845898, 37263574]; homocysteine [PMID 16845898, 17586618, 20036696]; hydralazine [PMID 17183730]; indirubin [PMID 16115123]; linoleic acid [PMID 12101222]; lipopolysaccharide [PMID 20554604, 20920494, 24967690]; medroxyprogesterone acetate [PMID 20823114]; monascin [PMID 23331247]; oxalic acid [PMID 24145091]; paracetamol [PMID 27761495]; paraquat [PMID 34097952]; patulin [PMID 33577942]; phorbol 13-acetate 12-myristate [PMID 7575484, 9794432, 11172467, 11246141, 17339755]; polyphenol [PMID 19450372, 21289251].
NCF1 is affected by quercetin [PMID 17103373, 19450372, 22295890, 27344173, 35122929]; silibinin [PMID 23331247]; sulforaphane [PMID 26833863]; tamibarotene [PMID 15498508]; tert-butyl hydroperoxide [PMID 29111459]; tetrathiomolybdate(2-) [PMID 37290678]; triphenyltin analog [PMID 12788061]; troglitazone [PMID 11172467]; valproic acid [PMID 17183730, 29154799]; zinc protoporphyrin [PMID 19608869].
NCF1 is in a complex with AHR; CYBB [PMID 14681455, 16326715, 24598074, 27048830]; NCF2 [PMID 14681455, 16326715, 24598074, 27048830]; RAC2 [PMID 14681455, 16326715, 24598074, 27048830]; SRC.